Organism: Homo sapiens

Receptors in cell-cell communication lists:
1. PTPRD (Receptor-type tyrosine-protein phosphatase delta): listed by Cellinker (via LIANA), LIANA consensus, NicheNet v2

Ligand: CNMD
Protein name: Leukocyte cell-derived chemotaxin 1